Kinetic measurements of one enzymatic reaction
Acidaminococcus fermentans: glutaconate CoA-transferase (EC 2.8.3.12), gctA (Q59111), gctB (Q59112). Source: Substrate stereochemistry of the biotin-dependent sodium pump glutaconyl-CoA decarboxylase from Acidaminococcus fermentans (PMID 2422028).
  forward direction; rate law Michaelis-Menten; pH 6.5, 37 °C; Vmax 4.167e-05 mol s^-1 g^-1, concentration((E)-Glutaconate) 0.0022 M, Km(Glutaryl-CoA) 8e-07 M
Acidaminococcus fermentans: glutaconate CoA-transferase (EC 2.8.3.12), gctA (Q59111), gctB (Q59112), gctA (Q59111). Source: Glutaconate CoA-transferase from Acidaminococcus fermentans (PMID 6945182).
  reverse direction; pH 7, 25 °C; Km(Glutaconyl-1-CoA) 1.7e-05 M, Km(Glutarate) 0.0007 M, concentration(Glutaconyl-1-CoA) 0 to 0.0001 M

Reaction: Glutaryl-CoA + (E)-Glutaconate <-> Glutarate + Glutaconyl-1-CoA (SABIO-RK)